Curated chemical-gene interactions, Comparative Toxicogenomics Database
Organism: Bos taurus

The compound results in decreased activity of protein:
- ACHE (PMID 2365420)

Compound: fenvalerate (MeSH C017690)
